Enzyme: peptide chain release factor N5-glutamine methyltransferase
EC 2.1.1.297
Class: Transferases > Transferring one-carbon groups > Methyltransferases
Systematic name: S-adenosyl-L-methionine:[peptide chain release factor 1 or 2]-L-glutamine (N5-glutamine)-methyltransferase
Also called: N5-glutamine S-adenosyl-L-methionine dependent methyltransferase; N5-glutamine MTase; HemK; PrmC

## Reaction
* S-adenosyl-L-methionine + [peptide chain release factor 1 or 2]-L-glutamine = S-adenosyl-L-homocysteine + [peptide chain release factor 1 or 2]-N5-methyl-L-glutamine

## Reactions in KEGG
* Protein glutamine + S-Adenosyl-L-methionine <=> Protein N5-methyl-L-glutamine + S-Adenosyl-L-homocysteine (R10806)

## Substrates
* S-adenosyl-L-methionine; [peptide chain release factor 1]-L-glutamine; [peptide chain release factor 2]-L-glutamine

## Products
* S-adenosyl-L-homocysteine; [peptide chain release factor 1]-N5-methyl-L-glutamine; [peptide chain release factor 2]-N5-methyl-L-glutamine

## Comment
* Modifies the glutamine residue in the universally conserved glycylglycylglutamine (GGQ) motif of peptide chain release factor, resulting in almost complete loss of release activity.

## Orthologs
* release factor glutamine methyltransferase (N6AMT1, K19589): human HEMK2; budding yeast MTQ2; Arabidopsis AT3G13440
* release factor glutamine methyltransferase (hemK, prmC, K02493): human HEMK1; Arabidopsis AT5G64150; E. coli prmC

## History
* EC 2.1.1.297 created 2014

## References
* Nakahigashi K et al. HemK, a class of protein methyl transferase with similarity to DNA methyl transferases, methylates polypeptide chain release factors, and hemK knockout induces defects in translational termination. Proc Natl Acad Sci U S A 99:1473-8 (2002) PMID:11805295
* Heurgue-Hamard V et al. The hemK gene in Escherichia coli encodes the N(5)-glutamine methyltransferase that modifies peptide release factors. EMBO J 21:769-78 (2002) PMID:11847124
* Schubert HL et al. Structures along the catalytic pathway of PrmC/HemK, an N5-glutamine AdoMet-dependent methyltransferase. Biochemistry 42:5592-9 (2003) PMID:12741815
* Yoon HJ et al. X-ray crystallographic studies of HemK from Thermotoga maritima, an N5-glutamine  methyltransferase. Mol Cells 16:266-9 (2003) PMID:14651272
* Yang Z et al. Structural characterization and comparative phylogenetic analysis of Escherichia  coli HemK, a protein (N5)-glutamine methyltransferase. J Mol Biol 340:695-706 (2004) PMID:15223314
* Pannekoek Y et al. The N5-glutamine S-adenosyl-L-methionine-dependent methyltransferase PrmC/HemK in Chlamydia trachomatis methylates class 1 release factors. J Bacteriol 187:507-11 (2005) PMID:15629922
